D-Xylulose 5-phosphate
KEGG compound C00231

## Properties
  Formula: C5H11O8P
  Exact mass: 230.0192
  Mol weight: 230.11

## Reactions
  D-Fructose 6-phosphate + D-Glyceraldehyde 3-phosphate <=> D-Erythrose 4-phosphate + D-Xylulose 5-phosphate (R01067, EC 2.2.1.1)
  D-Xylulose 5-phosphate + Formaldehyde <=> D-Glyceraldehyde 3-phosphate + Glycerone (R01440, EC 2.2.1.3)
  D-Ribulose 5-phosphate <=> D-Xylulose 5-phosphate (R01529, EC 5.1.3.1)
  D-Xylulose 5-phosphate + Orthophosphate <=> Acetyl phosphate + D-Glyceraldehyde 3-phosphate + H2O (R01621, EC 4.1.2.9)
  ATP + D-Xylulose <=> ADP + D-Xylulose 5-phosphate (R01639, EC 2.7.1.17)
  Sedoheptulose 7-phosphate + D-Glyceraldehyde 3-phosphate <=> D-Ribose 5-phosphate + D-Xylulose 5-phosphate (R01641, EC 2.2.1.1)
  beta-D-Fructose 6-phosphate + D-Glyceraldehyde 3-phosphate <=> D-Erythrose 4-phosphate + D-Xylulose 5-phosphate (R01830, EC 2.2.1.1)
  L-Ribulose 5-phosphate <=> D-Xylulose 5-phosphate (R05850, EC 5.1.3.4)
  D-Xylulose 5-phosphate + Thiamin diphosphate <=> alpha,beta-Dihydroxyethyl-TPP + D-Glyceraldehyde 3-phosphate (R06861, EC 2.2.1.1, 2.2.1.3)
  D-Arabinitol 1-phosphate + NAD+ <=> D-Xylulose 5-phosphate + NADH + H+ (R09544, EC 1.1.1.301)
  Apulose 4-phosphate + D-Glyceraldehyde 3-phosphate <=> D-Xylulose 5-phosphate + Glycerone phosphate (R12668, EC 2.2.1.13)
  6-Deoxy-6-sulfo-D-fructose + D-Glyceraldehyde 3-phosphate <=> D-Xylulose 5-phosphate + 4-Deoxy-4-sulfo-D-erythrose (R13000, EC 2.2.1.15)
  4-Deoxy-4-sulfo-D-erythrulose + D-Glyceraldehyde 3-phosphate <=> D-Xylulose 5-phosphate + Sulfoacetaldehyde (R13001, EC 2.2.1.15)
  D-Xylulose 5-phosphate + Acyl-carrier protein + Enzyme N6-(lipoyl)lysine <=> D-Glyceraldehyde 3-phosphate + Glycolyl-[acp] + [Protein]-N6-[(R)-dihydrolipoyl]-L-lysine (R13512, EC 2.3.1.330)
  D-Xylulose 5-phosphate + Enzyme N6-(lipoyl)lysine <=> D-Glyceraldehyde 3-phosphate + [Lipoyl-carrier protein]-N6-[glycolyl-(R)-dihydrolipoyl]-L-lysine (R13513, EC 2.3.1.330)

## Pathways
  Pentose phosphate pathway (map00030)
  Pentose and glucuronate interconversions (map00040)
  Ascorbate and aldarate metabolism (map00053)
  Sulfoquinovose metabolism (map00566)
  Methane metabolism (map00680)
  Carbon fixation in photosynthetic organisms (map00710)
  Metabolic pathways (map01100)
  Biosynthesis of secondary metabolites (map01110)
  Microbial metabolism in diverse environments (map01120)
  Carbon metabolism (map01200)
  Biosynthesis of amino acids (map01230)
  Thyroid hormone synthesis (map04918)

## Modules
  Pentose phosphate pathway (Pentose phosphate cycle) (M00004)
  Pentose phosphate pathway, non-oxidative phase, fructose-6P => ribose-5P (M00007)
  Glucuronate pathway (uronate pathway) (M00014)
  Reductive pentose phosphate cycle (Calvin cycle) (M00165)
  Ascorbate degradation, ascorbate => D-xylulose-5P (M00550)
  Sulfoquinovose degradation, beta-sulfoquinovose => isethionate (M01052)

## Cross-references
  PubChem: 3530
  ChEBI: 16332
  KNApSAcK: C00019693
  PDB-CCD: 5SP[PDBj]
  J-GLOBAL: J652.282C
